beta-ribofuranosylphenol 5'-phosphate synthase
Rhea reaction RHEA:35815

Enzyme classification: EC 2.4.2.54, beta-ribofuranosylphenol 5'-phosphate synthase
Equation: 4-aminobenzoate + 5-phospho-alpha-D-ribose 1-diphosphate + H(+) = 4-(beta-D-ribofuranosyl)aminobenzene 5'-phosphate + CO2 + diphosphate
Left side:
- 4-aminobenzoate: CHEBI:17836; formula C7H6NO2, charge -1; SMILES Nc1ccc(C(=O)[O-])cc1
- 5-phospho-alpha-D-ribose 1-diphosphate [5-O-phosphonato-α-D-ribofuranosyl diphosphate(5−)]: CHEBI:58017; formula C5H8O14P3, charge -5; SMILES O=P([O-])([O-])OC[C@H]1O[C@H](OP(=O)([O-])OP(=O)([O-])[O-])[C@H](O)[C@@H]1O
- H(+) [hydron]: CHEBI:15378; formula H, charge 1; SMILES [H+]
Right side:
- 4-(beta-D-ribofuranosyl)aminobenzene 5'-phosphate [4-(β-D-ribofuranosyl)aminobenzene 5'-phosphate(2−)]: CHEBI:72778; formula C11H14NO7P, charge -2; SMILES Nc1ccc([C@@H]2O[C@H](COP(=O)([O-])[O-])[C@@H](O)[C@H]2O)cc1
- CO2 [carbon dioxide]: CHEBI:16526; formula CO2, charge 0; SMILES O=C=O
- diphosphate [diphosphate(3−)]: CHEBI:33019; formula HO7P2, charge -3; SMILES O=P([O-])([O-])OP(=O)([O-])O
Reaction SMILES (left to right): NC1=CC=C(C(=O)[O-])C=C1.O=P([O-])([O-])OC[C@H]1O[C@H](OP(=O)([O-])OP(=O)([O-])[O-])[C@H](O)[C@@H]1O.[H+]>>NC1=CC=C([C@@H]2O[C@H](COP(=O)([O-])[O-])[C@@H](O)[C@H]2O)C=C1.O=C=O.O=P([O-])([O-])OP(=O)([O-])O
Status: approved, chemically balanced.
Gene Ontology function: GO:0043793 beta-ribofuranosylaminobenzene 5'-phosphate synthase activity
Cross-references: MetaCyc RXN-22578; KEGG R10337

Enzymes curated in Swiss-Prot (3 proteins, 3 organisms):
- Archaeoglobus fulgidus (strain ATCC 49558 / DSM 4304 / JCM 9628 / NBRC 100126 / VC-16): AF_2089, Beta-ribofuranosylphenol 5'-phosphate synthase (O28190; physiological direction left-to-right; experimental; PMID:12142414)
- Methanocaldococcus jannaschii (strain ATCC 43067 / DSM 2661 / JAL-1 / JCM 10045 / NBRC 100440) (Methanococcus jannaschii): MJ1427, Beta-ribofuranosylphenol 5'-phosphate synthase (Q58822; physiological direction left-to-right; experimental; PMID:15262968, PMID:21634403)
- Methanothermobacter thermautotrophicus (strain ATCC 29096 / DSM 1053 / JCM 10044 / NBRC 100330 / Delta H) (Methanobacterium thermoautotrophicum): MTH_830, Beta-ribofuranosylphenol 5'-phosphate synthase (O26918; physiological direction left-to-right; experimental; PMID:31663056)

Literature: PMID:31663056
